TGFB/SMAD signaling pathway in macrophage polarization
Epigenetic regulatory mechanism of macrophage polarization in diabetic wound healing (Review). Jielin Song, et al. Mol Med Rep. 2025 Jan;31(1). PMC11551531, F6

The TGF-β/SMAD signaling pathway in macrophage polarization. LAP, latency-associated peptide

Candidate Homo sapiens genes, from OCR of the figure and alias matching: SMAD6, LAP, SMAD2, SMAD3
